Synthesis of AI-2
Cell-to-cell signaling in E. coli and Salmonella. Melissa M. Kendall, et al. EcoSal Plus. ;6(1):10.1128/ecosalplus.ESP-0002-2013. PMC4229655, F5

Synthesis of AI-2. In the activated methyl cycle, SAM is converted ultimately to homocysteine and DPD. LuxS catalyzes the last step in the pathway, resulting in DPD. AI-2 is derived from the unstable compound DPD.
